STT3A (Homo sapiens): relations recorded in Comparative Toxicogenomics Database
This database curates links between chemicals and genes. Its gene-to-gene pairs are inferred by rule, often only because both genes are linked to the same chemical, so the cited papers may not show a direct effect.

STT3A has its expression controlled by INS [PMID 28628672].
STT3A has its state changed by AQP7 [PMID 11972053, 32406909]; AQP9 [PMID 11972053, 19341753, 32406909]; AS3MT [PMID 28537708, 32406909]; CTSL [PMID 23968587, 32406909]; GSTO1 [PMID 16930657, 32406909]; PNP [PMID 12928150, 19248796, 32406909]; SLCO1B1 [PMID 16479312, 32406909].
STT3A is affected by 2-methylcholine [PMID 21179406]; 3-isobutyl-1-methyl-7H-xanthine [PMID 28628672]; Bisphenol B [PMID 34186270]; CGP 52608 [PMID 28238834]; Cuprizon [PMID 34122009]; Selenium [PMID 19244175]; Vitamin E [PMID 19244175]; Zinc deficiency [PMID 22171008]; aflatoxin B1 [PMID 27153756]; aristolochic acid A [PMID 33212167]; arsenite(3-) [PMID 32406909]; atrazine [PMID 22378314]; bisphenol A [PMID 33376534, 37567409]; bisphenol F [PMID 28628672, 34186270]; chloropicrin [PMID 26352163]; copper(II) sulfate [PMID 19549813]; cyclosporin A [PMID 20106945, 25562108, 27989131]; dexamethasone [PMID 28628672]; diethylstilbestrol [PMID 36621641]; diuron [PMID 35967413]; haloperidol [PMID 34122009]; indometacin [PMID 28628672]; ivermectin [PMID 32959892]; nickel atom [PMID 24084258, 25583101]; paracetamol [PMID 21420995].
STT3A is affected by potassium dichromate [PMID 11678601]; ribonucleotide; sunitinib [PMID 31533062]; temozolomide [PMID 31758290]; thapsigargin [PMID 22378314]; tunicamycin [PMID 17127020, 22378314, 29453283].
STT3A is in a complex with G3BP1; RORA.